SEED subsystem: Polyamine Metabolism

A scenario is the conversion of a defined substrate into a defined product. Each reaction list is pooled over the scenarios named above it and their alternative paths, so a single conversion may use only some of its reactions.

Scenario: Putrescine to Spermidine
  S-Adenosyl-L-methionine + H+ => CO2 + S-Adenosylmethioninamine (EC 4.1.1.50)
  Putrescine + S-Adenosylmethioninamine => H+ + 5-Methylthioadenosine + Spermidine (EC 2.5.1.16)
  H2O + 5-Methylthioadenosine <=> Adenine + 5-Methylthio-D-ribose (EC 3.2.2.16, 3.2.2.9)
  L-Arginine + H+ => CO2 + Agmatine (EC 4.1.1.19)
  H2O + Agmatine => Urea + Putrescine (EC 3.5.3.11)
  Ornithine + H+ => CO2 + Putrescine (EC 4.1.1.17)
  H2O + 2 H+ + N-Carbamoylputrescine => CO2 + NH3 + Putrescine (EC 3.5.1.53)
  H2O + Agmatine => NH3 + N-Carbamoylputrescine (EC 3.5.3.12)
  Spermidine + S-Adenosylmethioninamine => H+ + 5-Methylthioadenosine + Spermine (EC 2.5.1.16, 2.5.1.22)

Scenario: Spermidine to Spermine
  S-Adenosyl-L-methionine + H+ => CO2 + S-Adenosylmethioninamine (EC 4.1.1.50)
  Spermidine + S-Adenosylmethioninamine => H+ + 5-Methylthioadenosine + Spermine (EC 2.5.1.16, 2.5.1.22)
  H2O + 5-Methylthioadenosine <=> Adenine + 5-Methylthio-D-ribose (EC 3.2.2.16, 3.2.2.9)
  L-Arginine + H+ => CO2 + Agmatine (EC 4.1.1.19)
  H2O + Agmatine => Urea + Putrescine (EC 3.5.3.11)
  Ornithine + H+ => CO2 + Putrescine (EC 4.1.1.17)
  H2O + 2 H+ + N-Carbamoylputrescine => CO2 + NH3 + Putrescine (EC 3.5.1.53)
  H2O + Agmatine => NH3 + N-Carbamoylputrescine (EC 3.5.3.12)